MNXR116430: carotenoid chi-ring synthase

Reaction: all-trans-beta-carotene + 2 Acceptor = beta,chi-carotene + 2 a reduced two electron carrier
Not balanced or not checked.
Compounds:
- all-trans-beta-carotene (MNXM1108250; chebi:17579), C40H56, charge 0, SMILES CC1=C(/C=C/C(C)=C/C=C/C(C)=C/C=C/C=C(C)/C=C/C=C(C)/C=C/C2=C(C)CCCC2(C)C)C(C)(C)CCC1
- Acceptor (MNXM8975; keggC:C00028)
- beta,chi-carotene (MNXM13287; metacycM:CPD-11456), C40H52, charge 0, SMILES CC1=CC=C(/C=C/C(C)=C/C=C/C(C)=C/C=C/C=C(C)/C=C/C=C(C)/C=C/C2=C(C)CCCC2(C)C)C(C)=C1C
- a reduced two electron carrier (MNXM36; metacycM:Donor-H2), H4*, charge 0, SMILES [H][*]([H])([H])[H]
EC numbers: 1.3.99.40 (carotenoid chi-ring synthase)

The same reaction in each source database:
- MetaCyc RXN-10648: beta-carotene + 2 an oxidized electron carrier => beta,chi-carotene + 2 a reduced two electron carrier
- ModelSEED rxn47440: beta-Carotene + 2 Acceptor = beta,chi-carotene + 2 Donor-H2
